Pathway figure: TRIF signal pathway
Paper: The Effects of TLR Activation on T-Cell Development and Differentiation. Bo Jin, et al. Clin Dev Immunol. 2012;2012:836485. PMC3376488, Figure 6
Text mining of the figure suggests these Homo sapiens genes: TLR3, TAB3, TAB2, PELI1, TRAF6, IRF3, ATF2, FADD, JUN

Caption: TRIF signal pathway. In TLR1-TLR13, TRIF is the sole adaptor of TLR3 and also an adjunct adaptor of TLR4. Here, the TLR3-TRIF signal is illustrated as an example of TRIF pathway. dsRNA that is internalized in endosome binds to TLR3, which possesses two dsRNA binding sites near the N-terminus and C-terminus, respectively. When combined with dsRNA, a sole dsRNA molecule associates two TLR3 molecules through four dsRNA binding sites in an “m” shape. TLR3 TIR domain combines with the TIR domain of TRIF. The interaction of TRIF with RIP1 or TRAF6 and Peli1 results in polyubiquitination of RIP1, the latter binds ubiquitin receptors TAB2 and TAB3 which activates TAK1. Activated TAK1 induces phosphorylation of IKK complex composed of IKKα and IKKβ and NEMO. This results in the degradation of IκB which ultimately causes the nuclear translocation of NF-κB to activate the specific gene promoter A20. TAK1 also interacts with JNK and p38 to activate c-JUN and ATF2. This results in the activation of the AP-1 transcription factors family. TRIF also activates TBK1 and IKKε through NAP1 inducing phosphorylation and nuclear translocation of IRF3 culminating in IFN-β production. TRAF3 binds with the TBK1/IKKε complex inducing IRF3 activation. Combination of TRIF results in phosphorylation of Tyr759 and Tyr858 in the TLR3 TIR domain which subsequently induces the phosphorylation and degradation of IκB leading to NF-κB release. Phosphorylated Tyr759 recruits PI3K and phosphorylates kinase Akt and activates nucleic IRF3. Tyrosine kinase c-Src also plays a role in Akt activation. The unique signaling of TRIF is that it interacts with FADD through RIP1 and activates procaspase-8 to initiate cell apoptosis.
